Oceanospirillales containing the DMSP lyase DddD are key utilisers of carbon from DMSP in coastal seawater
Oceanospirillales containing the DMSP lyase DddD are key utilisers of carbon from DMSP in coastal seawater. Jingli Liu, et al. Microbiome. 2022;10:110. PMC9327192, F1

Pathways of DMSP synthesis and degradation. DMSP can be synthesised by both phytoplankton and bacterioplankton from methionine (L-Met). The SAM-dependent S-methyltransferase of the transamination pathway has been identified from phytoplankton (DSYB and TpMMT), and bacterioplankton (DsyB). Bacteria also can synthesise DMSP through a methylation pathway mediated by a L-Met-S-methylating enzyme MmtN. DMSP can be degraded through two competing pathways. The demethylation pathway involves DmdABCD and leads to the formation of methylmercaptopropionate (MMPA), methylthioacryloyl-CoA (MTA-CoA) and methanethiol (MeSH). MeSH can be oxidised to formaldehyde by MeSH oxidase (MTO). The cleavage pathway catalysed by Ddd enzymes in some bacteria, fungi and viruses, or Alma1 in algae, liberates DMS and acrylate, acryloyl-CoA or 3-hydroxypropionate (3HP). DMS can be further oxidised by marine microbes through trimethylamine monooxygenase (TMM) or dimethylsulfide dehydrogenase (DdhA) to generate dimethyl sulfoxide or by dimethylsulfide monooxgenase (DmoA) to generate MeSH. Methanethiol S-methyltransferase (MddA) and dimethyl sulfoxide reductase (DMSOR) mediate the production of DMS from MeSH and DMSO, respectively. Potentially toxic acrylate is detoxified by bacteria through several enzymes (PrpE, AcuI, AcuN and AcuK). Bacterial catabolism of 3HP involves DddABC proteins and generates malonate semi-aldehyde (MalSA) and acetyl-CoA. Enzymes from phytoplankton and bacteria are shown in green and orange, respectively

Candidate Homo sapiens genes, from OCR of the figure and alias matching: NDUFAF2, SGCG, KRT5, SMDT1, SELENBP1, MT1H
